Transcription factor: Ncoa4 (nuclear receptor coactivator 4)
Species: Mus musculus
Database: TRRUST v2
Content: regulatory links found by sentence-based text mining and checked by hand

Targets, direction not stated (1):
- Ar (androgen receptor): PMID 23145053
